EC 3.2.1.145: galactan 1,3-beta-galactosidase (BRENDA) (part 1 of 2)
Reaction: beta-(1-3)-D-galactotriose + H2O = beta-(1-3)-D-galactobiose + D-galactose
Class: Hydrolases > Glycosylases > Glycosidases, i.e. enzymes that hydrolyse O- and S-glycosyl compounds
Synonyms: More, exo-beta-(1->3)-D-galactanase, arabinogalactan endo-1,3-beta-galactosidase, RsBGAL1, exo-beta-1,3-D -galactanase, Sa1,3Gal43A, exo-beta-1,3-D-galactanase, Ct1,3Gal43A, exo-beta-1,3-galactanase, Pc1,3Gal43A, exo-/beta-1,3-galactanase, Il1,3Gal, beta-galactanase, exo-beta-(1,3)-D-galactanase, Exo-1,3-Gal, BLLJ_1840, Cthe_0661, Fo/1,3Gal, SGalase1, SGalase2, exo-beta-1,6-galactobiohydrolase, BbGal43A, GH43_24 exo-beta-1,3-galactanase, Bl1,3Gal, GH30_5 exo-beta-1,6-galactobiohydrolase, Bl1,6Gal

Tsumuraya, Y.; Mochizuki, N.; Hashimoto, Y.; Kovac, P. Purification of an exo-beta-(1->3)-D-galactanase of Irpex lacteus (Polyporus tulipiferae) and its action on arabinogalactan-proteins (1990), J. Biol. Chem., 265, 7207-7215.
Organisms: Irpex lacteus
Protein: Polyporus tulipiferae
Natural substrates and products: beta-(1-3)-D-galactan + H2O -> beta-(1-3)-D-galactan + D-galactose
Substrates and products: beta-(1-3)-D-galactotriose + H2O -> beta-(1-3)-D-galactobiose + D-galactose; beta-(1-3)-galactobiose + H2O -> D-galactose; beta-D-Gal-[(1->3)-beta-D-Gal]n + H2O -> beta-D-Gal-[(1->3)-beta-D-Gal]n-1 + D-galactose (only beta-(1, 3) oligomers act as substrates)
KM: 19.9 mM for beta-(1-3)-D-galactotriose; 31.6 mM for beta-(1-3)-D-galactobiose
Specific activity: 87.8 µmol/min/mg
Subunits: monomer (1 * 51000, SDS-PAGE)
Molecular weight: 42000 Da (gel filtration); 51000 Da (native PAGE)
pH optimum: 4.6 (enzyme action on beta-(1-3)-D-galactan)
Temperature range: 30-48 °C (retains full activity up to 48°C, completely inactivated at 60°C)
pH stability: 3.5-7.5 (after incubation for 24 h at 4°C)
Thermal stability: 30-48 °C (retains full activity up to 48°C, completely inactivated at 60°C)
Purification: DEAE-cellulose, CM-Toyopearl, hydroylapatite, electrofocusing, purified from commercial driselase

Kotake, T.; Dina, S.; Konishi, T.; Kaneko, S.; Igarashi, K.; Samejima, M.; Watanabe, Y.; Kimura, K.; Tsumuraya, Y. Molecular cloning of a b-galactosidase from radish that specifically hydrolyzes beta-(1->3)- and beta-(1->6)-galactosyl residues of arabinogalactan protein (2005), Plant Physiol., 138, 1563-1576.
Organisms: Raphanus sativus
Protein: RsBGAL1 (Q6L619) (recombinant enzyme)
Substrates and products: beta-(1-3)-D-galactan + H2O -> beta-(1-3)-D-galactan + D-galactose (8% of the activity with p-nitrophenyl-beta-galactoside); beta-(1-3)-D-galactotriose + H2O -> beta-(1-3)-D-galactobiose + D-galactose (44% of the activity with p-nitrophenyl-beta-galactoside); beta-(1-3)-galactobiose + H2O -> D-galactose (32% of the activity with p-nitrophenyl-beta-galactoside); beta-(1-6)-galactopentaose + H2O -> beta-(1-6)-D-galactotetraose + D-galactose (50% of the activity with p-nitrophenyl-beta-galactoside); beta-(1-6)-galactotetraose + H2O -> beta-(1-6)-D-galactotriose + D-galactose (68% of the activity with p-nitrophenyl-beta-galactoside); beta-(1-6)-galactotriose + H2O -> beta-(1-6)-D-galactobiose + D-galactose (49% of the activity with p-nitrophenyl-beta-galactoside); beta-galactosido-(1-3)-beta-galactosido-(1-6)-galactoside + H2O -> beta-galactosido-(1-3)-beta-galactoside + D-galactose (42% of the activity with p-nitrophenyl-beta-galactoside); beta-galactosido-(1-6)-beta-galactosido-(1-3)-galactoside + H2O -> beta-galactosido-(1-6)-beta-galactoside + D-galactose (40% of the activity with p-nitrophenyl-beta-galactoside); specific hydrolysis of beta-1,3 and beta-1,6 galactooligosaccharides; p-nitrophenyl-beta-galactoside + H2O -> p-nitrophenol + beta-galactose
Inhibitors (-): Hg2+ (1 mM, almost complete inhibition); iodoacetic acid (1 mM, about 80% inhibition); not inhibitory: Mn2+, Fe3+, Cu2+, Mg2+, Ba2+, Ca2+, Co2+, Zn2+, Cd2+; sodium dodecylsulfate (1 mM, about 80% inhibition)
KM: 0.3 mM for p-nitrophenyl-beta-galactoside (pH 4.0, 37°C); 0.77 mM for beta-(1-3)-D-galactotriose (pH 4.0, 37°C); 1.77 mM for beta-(1-3)-galactobiose (pH 4.0, 37°C)
kcat: 28.6 s-1 for beta-(1-3)-galactobiose (pH 4.0, 37°C); 32.5 s-1 for beta-(1-3)-D-galactotriose (pH 4.0, 37°C); 123 s-1 for p-nitrophenyl-beta-galactoside (pH 4.0, 37°C)
Specific activity: 64.9 µmol/min/mg (pH 4.0, 37°C)
Subunits: x * 33654 + x * 44981, SDS-PAGE, MALDI-TOF and calculated
Molecular weight: 33654 Da (x * 33654 + x * 44981, SDS-PAGE, MALDI-TOF and calculated); 44981 Da (x * 33654 + x * 44981, SDS-PAGE, MALDI-TOF and calculated)
pH optimum: 3.5-4
pH range: 2-6 (almost inactive below and above)
Temperature optimum: 50 °C
Thermal stability: 65 °C (loss of 90% of activity)
Purification: recombinant enzyme expressed in Pichia pastoris
Names used: RsBGAL1

Ichinose, H.; Kuno, A.; Kotake, T.; Yoshida, M.; Sakka, K.; Hirabayashi, J.; Tsumuraya, Y.; Kaneko, S. Characterization of an exo-beta -1,3-galactanase from Clostridium thermocellum (2006), Appl. Environ. Microbiol., 72, 3515-3523.
Organisms: Acetivibrio thermocellus
Protein: Cthe_0661 (A3DD67) (precursor)
Substrates and products: alpha-L-arabinofuranosidase-treated root arabinogalactan proteins from radish + H2O -> ? (relative activity: 9.3); beta-(1-3)-D-galactotriose + H2O -> beta-(1-3)-D-galactobiose + D-galactose (relative activity: 119%. Enzyme hydrolyzes beta-1,3-linked galacto-oligosaccharides but does not hydrolyze beta-1,4-linked and beta-1,6-linked galacto-oligosaccharide. Ct1,3Gal43A also can not hydrolyze the beta-1,3-galactosyl linkage of beta-1,3-galactosyl galactosaminide, beta-1,3-galactosyl glucosaminide, or beta-1,3-galactosyl L-arabinofuranoside); beta-(1-3)-galactobiose + H2O -> D-galactose (relative activity: 31%); beta-1,3-beta-1,6-galactan + H2O -> ? (relative activity: 3.1%); beta-1,3-galactan + H2O -> oligo-beta-(1->3)-D-galactose + D-galactose (relative activity: 100%. Enzyme catalyzes hydrolysis only of beta-1,3-linked galactosyl oligosaccharides and polysaccharides. Enzyme does not hydrolyze beta-1,4-linked galactose-containing polysaccharides, such as pectic galactan and alpha-L-arabinofuranosidase-treated pectic galactan from lupine, and also does not hydrolyze laminarin, CM-curdlan, or beta-1,3-xylan, suggesting that the enzyme acts only on a beta-1,3-linked galactan chain)
Specific activity: 21.3 µmol/min/mg (beta-1,3-galactan as a substrate)
Molecular weight: 38000 Da (SDS-PAGE)
pH optimum: 6
pH range: 3-10
Temperature optimum: 37 °C (assay at); 50 °C
Cloning: expressed in Escherichia coli
Purification: Ni-nitrilotriacetic acid agarose colum
Names used: Ct1,3Gal43A; exo-beta-1,3-D-galactanase

Ichinose, H.; Kotake, T.; Tsumuraya, Y.; Kaneko, S. Characterization of an exo-beta -1,3-D-galactanase from Streptomyces avermitilis NBRC14893 acting on arabinogalactan-proteins (2006), Biosci. Biotechnol. Biochem., 70, 2745-2750.
Organisms: Streptomyces avermitilis, Streptomyces avermitilis NBRC 14893
Protein: NBCR14893 [Streptomyces avermitilis, Streptomyces avermitilis NBRC 14893]
Substrates and products: beta-(1-3)-D-galactan + H2O -> beta-(1-3)-D-galactan + D-galactose (relative activity: 100%. The enzyme hydrolizes only beta-1,3-linkage of two D-galactosyl residues at non-reducing ends of the substrate) [Streptomyces avermitilis, Streptomyces avermitilis NBRC 14893]; beta-(1-3)-D-galactotriose + H2O -> beta-(1-3)-D-galactobiose + D-galactose (relative activity: 57%) [Streptomyces avermitilis, Streptomyces avermitilis NBRC 14893]; beta-(1-3)-galactobiose + H2O -> D-galactose (relative activity: 7.6%) [Streptomyces avermitilis, Streptomyces avermitilis NBRC 14893]; methyl-beta-1,3-D-galactopentaoside + H2O -> methyl-beta-1,3-D-galactotetraoside + D-galactose (relative activity: 100%. The enzyme hydolyzes beta-1,3-linked galactooligosaccharides, but not beta-1,6- and beta-1,4-linked galactooligosaccharides or alpha-1,3-linked galactobiose or beta-1,3-linked galactosylgalactosaminide) [Streptomyces avermitilis, Streptomyces avermitilis NBRC 14893]; methyl-beta-1,3-D-galactotetraoside + H2O -> methyl-beta-1,3-D-galactotrioside + D-galactose (relative activity: 99%) [Streptomyces avermitilis, Streptomyces avermitilis NBRC 14893]
Specific activity: 3.7 units/mg, beta-1,3-galactan as a substrate [Streptomyces avermitilis]; substrate beta-(1-3)-D-galactan: relative activity 100% [Streptomyces avermitilis]; substrate beta-(1-3)-D-galactobiose: relative activity 7.6% [Streptomyces avermitilis]; substrate beta-(1-3)-D-galactotriose: relative activity 57% [Streptomyces avermitilis]; substrate methyl-beta-1,3-D-galactopentaoside: relative activity 100% [Streptomyces avermitilis]; substrate methyl-beta-1,3-D-galactotetraoside: relative activity 99% [Streptomyces avermitilis]
Post-translational modification: sequence 1-20 at the N-terminus is predicted to be a signal sequence [Streptomyces avermitilis]
Molecular weight: 38000 Da (SDS-PAGE) [Streptomyces avermitilis]
pH optimum: 5 [Streptomyces avermitilis]
Temperature optimum: 37 °C [Streptomyces avermitilis]
Cloning: expressed in Escherichia coli [Streptomyces avermitilis]
Purification: Ni-NTA agarose column [Streptomyces avermitilis]
Names used: exo-beta-1,3-D -galactanase [Streptomyces avermitilis]; Sa1,3Gal43A [Streptomyces avermitilis]

Ling, N.; Pettolino, F.; Liao, M.; Bacic, A. Preparation of a new chromogenic substrate to assay for beta-galactanases that hydrolyse type II arabino-3,6-galactans (2009), Carbohydr. Res., 344, 1941-1946.
Organisms: Irpex lacteus
Substrates and products: dyed de-arabinosylated gum arabic + H2O -> ? (preparation of de-arabinosylated arabinogalactan-(protein)s as substrates for determination of beta-galactanase activity, method development, covalent coupling of the RB5 dye to the substrate, overview)
Specific activity: 5 µmol/min/mg (substrate dyed de-arabinosylated gum arabic)
Source tissue: commercial preparation
pH optimum: 5 (assay at)
Temperature optimum: 37 °C (assay at)
Names used: beta-galactanase; exo-beta-(1,3)-D-galactanase

Ishida, T.; Fujimoto, Z.; Ichinose, H.; Igarashi, K.; Kaneko, S.; Samejima, M. Crystallization of selenomethionyl exo-beta-1,3-galactanase from the basidiomycete Phanerochaete chrysosporium (2009), Acta Crystallogr. Sect. F, 65, 1274-1276.
Organisms: Phanerodontia chrysosporium
Subunits: the enzyme consists of a glycoside hydrolase family 43 catalytic domain and a substrate-binding domain that belongs to carbohydrate-binding module family 35
Crystal structure: selenomethionine-labeled recombinant Pc1,3Gal43A, hanging-drop vapour-diffusion method, 25°C, the reservoir solution contains 16% w/v PEG 10000, 95 mM ammonium sulfate, 95 mM Bis-Tris, pH 5.5, and 4.8% v/v glycerol, 3-10 days, X-ray diffraction structure determination and analysis at 1.8 A resolution, multiwavelength anomalous dispersion method, since molecular replacement is unsuccessful
Cloning: Pc1,3Gal43A, expression in Pichia pastoris as selenmethionine-labeled protein
Purification: recombinant selenmethionine-labeled Pc1,3Gal43A from Pichia pastoris by ultrafiltration, and hydrophobic interaction chromatography
Names used: exo-beta-1,3-galactanase; the enzyme consists of a glycoside hydrolase family 43 catalytic domain and a substrate-binding domain that belongs to carbohydrate-binding module family 35; Pc1,3Gal43A

Kotake, T.; Kitazawa, K.; Takata, R.; Okabe, K.; Ichingse, H.; Kaneko, S.; Tsumuraya, Y. Molecular cloning and expression in Pichia pastoris of a Irpex lacteus exo-/beta-1,3-galactanase gene (2009), Biosci. Biotechnol. Biochem., 73, 2303-2309.
Organisms: Irpex lacteus, Irpex lacteus NBRC 5367
Substrates and products: beta-1,3-galactan + H2O -> ? (best substrate, mode of action, overview) [Irpex lacteus, Irpex lacteus NBRC 5367]; substrate specificity, the recombinant enzyme specifically hydrolyses beta-1,3-galactooligosacchrides, as an exo-beta-1,3-galactanase, with high activity for arabinogalactan-proteins from radish, hydrolyzing beta-1,3-galactan main chains, as well as beta-1,3-galactan. Products are beta-1,6-galactobiose, beta-1,6-galactotriose, alpha-arabinofuranosyl-1,3-galactosyl-beta-1,6-galatose with galactose from beta-1,3-galactans attached with and without beta-1,6-galatosyl branchesprepared from acacia gum, overview [Irpex lacteus, Irpex lacteus NBRC 5367]
Specific activity: 47.6 µmol/min/mg (purified recombinant enzyme) [Irpex lacteus]
Subunits: x * 45520, mature enzyme, sequence calculation [Irpex lacteus]
Molecular weight: 45520 Da (x * 45520, mature enzyme, sequence calculation) [Irpex lacteus]
pH optimum: 4.5 (recombinant enzyme) [Irpex lacteus]
pH range: 3-6.5 (activity range, pH profile, recombinant enzyme, overview) [Irpex lacteus]
Temperature optimum: 40 °C (recombinant enzyme) [Irpex lacteus]
Temperature range: 10-55 °C (activity range, temperature profile, recombinant enzyme, overview) [Irpex lacteus]
Cloning: DNA and amino acid sequence determination and analysis, expression of the gene encoding the enzyme fused to a yeast secretion signal sequence under control of the alcohol oxidase promoter in Pichia pastoris [Irpex lacteus]
Purification: recombinant enzyme 0.7fold from Pichia pastoris cell culture medium by cation exchange chromatography and gel filtration [Irpex lacteus]
Names used: exo-/beta-1,3-galactanase [Irpex lacteus]; Il1,3Gal [Irpex lacteus]

Sakamoto, T.; Tanaka, H.; Nishimura, Y.; Ishimaru, M.; Kasai, N. Characterization of an exo-beta-1,3-D-galactanase from Sphingomonas sp. 24T and its application to structural analysis of larch wood arabinogalactan (2011), Appl. Microbiol. Biotechnol., 90, 1701-1710.
Organisms: Sphingomonas sp., Sphingomonas sp. 24T
Substrates and products: beta-(1,3)-D-galactooligosaccharides + H2O -> D-galactose + ? [Sphingomonas sp., Sphingomonas sp. 24T]; beta-(1,3)-galactobiose + H2O -> D-galactose [Sphingomonas sp., Sphingomonas sp. 24T]; beta-(1-3)-D-galactan + H2O -> beta-(1-3)-D-galactan + D-galactose (the enzyme releases approximately 60% of the total D-galactose in the substrate) [Sphingomonas sp., Sphingomonas sp. 24T]; beta-1,3-galactotriose + H2O -> D-galactose + beta-(1,3)-galactobiose [Sphingomonas sp., Sphingomonas sp. 24T]; gum arabic + H2O -> ? (weak substrate) [Sphingomonas sp.]; larch wood arabinogalactan + H2O -> D-galactose + beta-(1->6)-D-galactobiose + beta-(1->6)-D-galactotriose + O-alpha-L-arabinofuranosyl-(1->3)-O-beta-D-galactopyranosyl-(1->6)-O-beta-D-galactopyranosyl-(1->6)-D-galactopyranose + O-beta-D-galactopyranosyl-(1->6)-[O-alpha-L-arabinofuranosyl-(1->3)-]-O-beta-D-galactopyranosyl-(1->6)-D-galactopyranose + ? (the enzyme bypasses the branching points of beta-1,3-galactan backbones in larch wood arabinogalactan) [Sphingomonas sp.]; no activity with lupin galactan, carob galactomannan, sugar beet L-arabinan, sugar beet debranched arabinan, wheat arabinoxylan, 4-nitrophenyl beta-D-galactopyranoside, 4-nitrophenyl beta-D-xylopyranoside, 4-nitrophenyl alpha-L-arabinopyranoside, and 4-nitrophenyl alpha-L-arabinofuranoside. The enzyme is not active on galactooligosaccharides with beta-1,4- or beta-1,6-linkages [Sphingomonas sp., Sphingomonas sp. 24T]
Activators (+): addition of galactose at a concentration of 2 mM to the reaction mixture does not affect the enzyme activity [Sphingomonas sp.]
Specific activity: 0.88 µmol/min/mg (culture filtrate, using beta-(1-3)-D-galactan as substrate, in 20 mM Na phosphate buffer (pH 6.0) at 37°C) [Sphingomonas sp.]; 1.7 µmol/min/mg (after 1.9fold purification, using beta-(1-3)-D-galactan as substrate, in 20 mM Na phosphate buffer (pH 6.0) at 37°C) [Sphingomonas sp.]
Subunits: x * 48000, SDS-PAGE [Sphingomonas sp.]
Molecular weight: 48000 Da (x * 48000, SDS-PAGE) [Sphingomonas sp.]
pH optimum: 6-7 (at 37°C) [Sphingomonas sp.]
Temperature optimum: 50 °C (the enzyme is most active around 50°C) [Sphingomonas sp.]
pH stability: 3-10 (more than 80% of the initial activity remains after 16 h of incubation at pH values from 3.0 to 10.0) [Sphingomonas sp.]
Thermal stability: 40 °C (the enzyme is stable at temperatures up to 40°C) [Sphingomonas sp.]
Purification: ammonium sulfate precipitation, DEAE-Toyopearl 650-M column chromatography and Resource PHE column chromatography [Sphingomonas sp.]
Names used: Exo-1,3-Gal [Sphingomonas sp.]; exo-beta-1,3-D-galactanase [Sphingomonas sp.]

Fujita, K.; Sakaguchi, T.; Sakamoto, A.; Shimokawa, M.; Kitahara, K. Bifidobacterium longum subsp. longum exo-beta-1,3-galactanase, an enzyme for the degradation of type II arabinogalactan (2014), Appl. Environ. Microbiol., 80, 4577-4584.
Organisms: Bifidobacterium longum, Bifidobacterium longum JCM 1217
Protein: A0A061M1M5 (subsp. longum) [Bifidobacterium longum, Bifidobacterium longum JCM 1217]
Substrates and products: beta-1,3-D-galactobiose + H2O -> 2 D-galactose (best beta-1,3-galactan substrate) [Bifidobacterium longum, Bifidobacterium longum JCM 1217]; beta-1,3-D-galactopentaose + H2O -> D-galactose + ? [Bifidobacterium longum, Bifidobacterium longum JCM 1217]; beta-1,3-D-galactotetraose + H2O -> D-galactose + ? [Bifidobacterium longum, Bifidobacterium longum JCM 1217]; beta-1,3-D-galactotriose + H2O -> D-galactose + ? [Bifidobacterium longum]; dearabinosylated gum arabic + H2O -> ? [Bifidobacterium longum]; dearabinosylated larch wood arabinogalactan + H2O -> ? (best substrate) [Bifidobacterium longum]; gum arabic + H2O -> ? [Bifidobacterium longum, Bifidobacterium longum JCM 1217]; larch wood arabinogalactan + H2O -> ? [Bifidobacterium longum]; the recombinant BLLJ_1840 expressed in Escherichia coli hydrolyzes beta-1,3-linked galactooligosaccharides but not beta-1,4- and beta-1,6-linked galactooligosaccharides. The enzyme also hydrolyzes larch wood arabinogalactan, which comprises a beta-1,3-linked galactan backbone with beta-1,6-linked galactan side chains. No activity with 4-nitrophenyl-beta-D-galactopyranoside, 4-nitrophenyl-alpha-D-galactopyranoside, 4-nitrophenyl-beta-D-glucopyranoside, 4-nitrophenyl-beta-D-xylopyranoside, and 4-nitrophenyl-beta-L-arabinopyranoside, substrate specificity, and no activity with potato galactan and laminarin, overview [Bifidobacterium longum, Bifidobacterium longum JCM 1217]
KM: kinetic parameters of enzyme BLLJ_1840 activity on different substrates, overview [Bifidobacterium longum]
Specific activity: 0.0139 µmol/min/mg (substrate beta-1,3-D-galactotetraose, pH 5.5, 40°C) [Bifidobacterium longum]; 0.0157 µmol/min/mg (substrate beta-1,3-D-galactopentaose, pH 5.5, 40°C) [Bifidobacterium longum]; 0.0188 µmol/min/mg (substrate beta-1,3-D-galactotriose, pH 5.5, 40°C) [Bifidobacterium longum]; 0.0218 µmol/min/mg (substrate beta-1,3-D-galactobiose, pH 5.5, 40°C) [Bifidobacterium longum]; 0.113 µmol/min/mg (substrate gum arabic, pH 5.5, 40°C) [Bifidobacterium longum]; 1.01 µmol/min/mg (substrate beta-1,3-galactan, pH 5.5, 40°C) [Bifidobacterium longum]; 1.17 µmol/min/mg (substrate larch wood arabinogalactan, pH 5.5, 40°C) [Bifidobacterium longum]; 1.28 µmol/min/mg (substrate dearabinosylated gum arabic, pH 5.5, 40°C) [Bifidobacterium longum]; 16.2 µmol/min/mg (substrate dearabinosylated larch wood arabinogalactan, pH 5.5, 40°C) [Bifidobacterium longum]
Function: evolution (the enzyme belongs to the glycoside hydrolase family 43, GH43, phylogenetic relationships of BLLJ_1840) [Bifidobacterium longum]; domain structures of BLLJ_1840 comprising the GH43 catalytic domain, bacterial Ig-like domain, CBM32, and the LPXTG cell wall anchor domain (Anchor), as well as the signal peptide [Bifidobacterium longum]
Expression: up-regulated (the enzyme is strongly induced by larch wood arabinogalactan) [Bifidobacterium longum]
Variants: construction of deletion mutants NDELTA42, NDELTA42CDELTA257, NDELTA42CDELTA457, and NDELTA42CDELTA76 showing 100%, 80.1%, 122%, and 8.45% activity relative to wild-type enzyme activity [Bifidobacterium longum]
Molecular weight: 106100 Da (sequence calculation) [Bifidobacterium longum]
pH optimum: 5.5 [Bifidobacterium longum]
Temperature optimum: 40 °C [Bifidobacterium longum]
Cloning: BLLJ_1840, phylogenetic tree, expresion as soluble enzyme in Escherichia coli [Bifidobacterium longum]
Names used: BLLJ_1840 [Bifidobacterium longum]; exo-beta-1,3-galactanase [Bifidobacterium longum]

Okawa, M.; Fukamachi, K.; Tanaka, H.; Sakamoto, T. Identification of an exo-beta-1,3-D-galactanase from Fusarium oxysporum and the synergistic effect with related enzymes on degradation of type II arabinogalactan (2013), Appl. Microbiol. Biotechnol., 97, 9685-9694.
Organisms: Fusarium oxysporum, Fusarium oxysporum 12S
Protein: 1,3gal (B6F260) (gene Fo1,3 gal) [Fusarium oxysporum, Fusarium oxysporum 12S]
Substrates and products: beta-1,3-D-galactobiose + H2O -> D-galactose [Fusarium oxysporum, Fusarium oxysporum 12S]; beta-1,3-galactan + H2O -> oligo-beta-(1->3)-D-galactose + D-galactose (preferred substrate) [Fusarium oxysporum, Fusarium oxysporum 12S]; gum arabic + H2O -> ? [Fusarium oxysporum, Fusarium oxysporum 12S]; larch wood arabinogalactan + H2O -> ? (the enzyme releases galactose, beta-1,6-D-galactobiose, beta-1,6-D-galactotriose, and beta-1,6-D-galactotriose substituted with a single arabinofuranose residue accompanied with unidentified oligosaccharides, indicating that the enzyme can by-pass the branching points of beta-1,3-galactan backbones) [Fusarium oxysporum, Fusarium oxysporum 12S]; no activity of the recombinant enzyme with 4-nitrophenyl beta-D-galactopyranoside, beta-1,4-D-galactobiose, or beta-1,6-D-galactobiose, and no activity with birchwood xylan, lupin galactan, carob galactomannan, sugar beet L-arabinan, and wheat arabinoxylan [Fusarium oxysporum, Fusarium oxysporum 12S]; sugar beet debranched L-arabinan + H2O -> ? [Fusarium oxysporum]; type II arabinogalactan + H2O -> ? [Fusarium oxysporum]
Specific activity: 18.9 µmol/min/mg (purified recombinant enzyme, pH 5.0, 30°C, beta-1,3-galactan as substrate) [Fusarium oxysporum]
Function: metabolism (the enzyme shows a synergistic effect with related enzymes on degradation of type II arabinogalactan) [Fusarium oxysporum]
Subunits: the enzyme contains a GH43_6 domain and a CBM35_galactosidase-like domain [Fusarium oxysporum]
pH optimum: 5 [Fusarium oxysporum]
Temperature optimum: 30 °C [Fusarium oxysporum]
Cloning: gene Fo1,3 gal, recombinant expression in Pichia pastoris strain KM71H, subcloning in Escherichia coli strain DH5alpha. The expression vector pPICZ?A contains the native Saccharomyces cerevisiae alpha-factor secretion signal, which allows Pichia pastoris to secrete heterologous proteins into the growth medium [Fusarium oxysporum]
Purification: recombinant soluble extracellular enzyme 5.7fold from Pichia pastoris strain KM71H by anion exchange and hydrophobic interaction chromatography [Fusarium oxysporum]
Names used: exo-beta-1,3-D-galactanase [Fusarium oxysporum]; Fo/1,3Gal [Fusarium oxysporum]

Ling, N.; Lee, J.; Ellis, M.; Liao, M.; Mau, S.; Guest, D.; Janssen, P.; Kovac, P.; Bacic, A.; Pettolino, F. An exo-beta-(1->3)-D-galactanase from Streptomyces sp. provides insights into type II arabinogalactan structure (2012), Carbohydr. Res., 352, 70-81.
Organisms: Streptomyces sp., Streptomyces sp. 19(2012)
Protein: I0B0S9, I0B0T0 (I0B0S9: SGalase1; isolated from culture filtrates of soil; I0B0T0: SGalase2; isolated from culture filtrates of soil) [Streptomyces sp., Streptomyces sp. 19(2012)]
Natural substrates and products: the enzyme specifically cleaves the beta-(1->3)-D-galactan backbone of arabinogalactan-proteins [Streptomyces sp., Streptomyces sp. 19(2012)]
Substrates and products: dearabinosylated gum arabic + H2O -> ? (de-arabinosylated gum arabic is used as a model to investigate the use of the enzyme in defining type II galactan structure, kinetics, overview. Exhaustive hydrolysis of dearabinosylated gum arabic resultes in a limited number of oligosaccharide products with a trisaccharide of Gal2GlcA1 predominating, mass spectrometric analysis) [Streptomyces sp., Streptomyces sp. 19(2012)]; dearabinosylated gum arabic + H2O -> ? (de-arabinosylated gum arabic is used as a model to investigate the use of the enzyme in defining type II galactan structure, kinetics, overview. Exhaustive hydrolysis of dearabinosylated gum arabic resultes in a limited number of oligosaccharide products with a trisaccharide of Gal2GlcA1 predominating., mass spectrometric analysis) [Streptomyces sp., Streptomyces sp. 19(2012)]; the enzyme specifically hydrolyses beta-(1->3)-D-galacto-oligo- or poly-saccharides from the upstream (non-reducing) end, typical of an exo-acting enzyme. Substrate specificity, overview. No or negligible activity on 4-nitrophenyl beta-D-galactopyranoside, 4-nitrophenyl beta-D-fucopyranoside,4-nitrophenyl alpha-L-arabinofuranosidase 4-nitrophenyl alpha-D-galactopyranoside, 4-nitrophenyl alpha/beta-D-glucopyranoside, 4-nitrophenyl alpha/beta-L-fucopyranoside, 4-nitrophenyl beta-D-cellobioside, 4-nitrophenyl alpha-D-mannopyranoside, or 4-nitrophenyl beta-D-xylopyranoside [Streptomyces sp., Streptomyces sp. 19(2012)]
Specific activity: 40 µmol/min/mg (purified native enzyme, pH 3.8, 48°C) [Streptomyces sp.]; 40 µmol/min/mg (purified native enzyme, pH 5.0, 48°C) [Streptomyces sp.]
Function: evolution (the enzyme belongs to the glycoside hydrolase family 43, GH43, phylogenetic analysis and tree) [Streptomyces sp.]
Subunits: x * 45000, about, SDS-PAGE, x * 48200, about, sequence calculation [Streptomyces sp.]; x * 47900, about, sequence calculation [Streptomyces sp.]
Molecular weight: 45000 Da (x * 45000, about, SDS-PAGE, x * 48200, about, sequence calculation) [Streptomyces sp.]; 47900 Da (x * 47900, about, sequence calculation) [Streptomyces sp.]; 48200 Da (x * 45000, about, SDS-PAGE, x * 48200, about, sequence calculation) [Streptomyces sp.]
pH optimum: 3.8 [Streptomyces sp.]; 5 [Streptomyces sp.]
Temperature optimum: 48 °C [Streptomyces sp.]
pI: 7.45 (about, sequence calculation) [Streptomyces sp.]
Cloning: SGalase1, DNA and amino acid equence determination and analysis, sequence comparison, phylogenetic analysis and tree [Streptomyces sp.]; SGalase2, DNA and amino acid equence determination and analysis, sequence comparison, phylogenetic analysis and tree [Streptomyces sp.]
Purification: native enzyme 1.8fold from culture supernatant by ammonium sulfate fractionation, anion exchange chromatography, and gel filtration [Streptomyces sp.]
Application: analysis (the activity of the enzyme is well suited for the study of type II galactan structures and provides an important tool for the investigation of the biological role of arabinogalactan proteins in plants) [Streptomyces sp.]
Names used: exo-beta-(1->3)-D-galactanase [Streptomyces sp.]; SGalase1 [Streptomyces sp.]; SGalase2 [Streptomyces sp.]

Jiang, D.; Fan, J.; Wang, X.; Zhao, Y.; Huang, B.; Liu, J.; Zhang, X.C. Crystal structure of 1,3Gal43A, an exo-beta-1,3-galactanase from Clostridium thermocellum (2012), J. Struct. Biol., 180, 447-457.
Organisms: Acetivibrio thermocellus
Protein: Cthe_0661 (A3DD67)
Substrates and products: the enzyme specifically hydrolyses beta-1,3 glycosidic bonds in galactose-based oligosaccharides or polysaccharides, and shows maximum activity towards beta-1,3-D-galactotetraose. The enzyme also can perform beta-1-3 linked main chain hydrolysis in the presence of a beta-1,6 linked branch
Function: evolution (the enzyme belongs to the glycoside hydrolase family 43, GH43); two modes of substrate binding are observed at the beta site of the CtCBM13 domain, and one galactobiose molecule is found in an L shaped pocket of the CtGH43 domain, which appears large enough to accommodate two more galactose units. Glu112 serves as the general base for substrate hydrolysis. Putative mechanism of substrate delivery via the CBM13 domain, overview
Variants: E112A (site-directed mutagenesis, catalytically inactive mutant, the mutation eliminates the galactan hydrolysis activity of the enzyme while it does not disrupt its ligand binding ability); E112Q (site-directed mutagenesis, catalytically inactive mutant, the mutation eliminates the galactan hydrolysis activity of the enzyme while it does not disrupt its ligand binding ability)
Subunits: x * 64400, recombinant His-tagged enzyme, SDS-PAGE, x * 58529, sequence calculation; the enzyme is comprised of an N-terminal glycoside hydrolase family 43 module (GH43, residues 31-350), a carbohydrate binding module 13 (CBM13, residues 351-493), and a C-terminal type I dockerin-like domain (residues 494-571), three-dimensional structure analysis, overview
Molecular weight: 58529 Da (x * 64400, recombinant His-tagged enzyme, SDS-PAGE, x * 58529, sequence calculation); 64400 Da (x * 64400, recombinant His-tagged enzyme, SDS-PAGE, x * 58529, sequence calculation)
pH optimum: 6 (assay at)
Temperature optimum: 37 °C (assay at)
Crystal structure: purified recombinant His-tagged wild-type and selenomethionine-labeled enzymes in complex with galactose, IPTG, galactan, and lactose, hanging drop vapor diffusion method, mixing of 0.001 ml of 50 mg/ml protein in a buffer containing 20 mM Tris-HCl, pH 8.0, and 100 mM NaCl, with 0.001 ml of reservoir solution containing 100 mM sodium acetate, pH 4.5, and 2.9-3.3 M sodium chloride,16°C, 3 days, X-ray diffraction structure determination and analysis at 2.7-3.2 A resolution
Cloning: recombinant expression of N-terminally His-tagged wild-type and selenomethionine-labeled enzymes in Escherichia coli strain BL21(DE3)
Purification: recombinant expression of His-tagged wild-type and selenomethionine-labeled enzymes from Escherichia coli strain BL21(DE3) by nickel affinity chromatography and gel filtration
Names used: Ct1,3Gal43A; Cthe_0661; exo-beta-1,3-galactanase

Godoy, A.S.; de Lima, M.Z.; Camilo, C.M.; Polikarpov, I. Crystal structure of a putative exo-beta-1,3-galactanase from Bifidobacterium bifidum S17 (2016), Acta Crystallogr. Sect. F, 72, 288-293 .
Organisms: Bifidobacterium bifidum, Bifidobacterium bifidum NCIMB 41171, Bifidobacterium bifidum S17
Protein: E4VCC5 [Bifidobacterium bifidum, Bifidobacterium bifidum NCIMB 41171, Bifidobacterium bifidum S17]
Substrates and products: the recombinant BbGal43A shows activity towards synthetic galactosides [Bifidobacterium bifidum, Bifidobacterium bifidum S17, Bifidobacterium bifidum NCIMB 41171]
Function: evolution (the enzyme belongs to the glycosyl hydrolase family 43, GH43. Structure comparisons reveal that structural and sequence homology between BbGal43A, Clostridium thermocellum Ct1,3Gal43A (PDB ID 3vsf), and Bacteroides thetaiotaomicron BT2959 (PDB ID 3nqh) indicate that all three enzymes might be different types of exo-beta-1,3-galactanase) [Bifidobacterium bifidum]
Subunits: dimer (2 * 34000, recombinant detagged enzyme, SDS-PAGE) [Bifidobacterium bifidum]; crystal contact analysis predicts the formation of a dimer in solution. The structure shows a single-domain molecule, differing from known homologues. BbGal43A has a typical fivefold beta-propeller fold, with the propellers formed by four beta-sheets [Bifidobacterium bifidum]
Molecular weight: 67300 Da (recombinant detagged enzyme, gel filtration) [Bifidobacterium bifidum]
Crystal structure: purified recombinant enzyme, vapour diffusion method, mixing of 0.001 ml of 80 mg/ml protein in 0.02 M HEPES, pH 7.5, and 0.15 M NaCl, with 0.001 ml of reservoir solution containing 0.05 M calcium chloride dihydrate,0.1 M bis-Tris pH 6.5, 30% v/v polyethylene glycol monomethyl ether 550, and equilibration against 80.00 ml of reservoir solution, 17°C, X-ray diffraction structure determination and analysis at 1.4 A resolution, molecular replacement using using domain I of the Bacteroides thetaiotaomicron glycosyl hydrolase as search model, PDB ID 3nqh, modelling [Bifidobacterium bifidum]
Cloning: gene BBNG_01788, sequence comparisons, recombinant expression of Trx-His-tagged enzyme in Escherichia coli strain Rosetta (DE3) [Bifidobacterium bifidum]
Purification: recombinant Trx-His-tagged enzyme from Escherichia coli strain Rosetta (DE3) by nickel affinity chromatography, tag cleavage through TEV protease, and another step of nickel affinity chromatography, followed by gel filtration, to homogeneity [Bifidobacterium bifidum]
Names used: BbGal43A [Bifidobacterium bifidum]; exo-beta-1,3-galactanase [Bifidobacterium bifidum]